Candidate Homo sapiens genes, from OCR of the figure and alias matching: IL33, MYD88, TRAF6, IRAK1

Caption: IL-33 release and signaling via ST2L. IL-33 is predominantly expressed by stromal cells such as epithelial and endothelial cells. Damage to these cells can induce necrosis and release of full length IL-33 which can activate the heterodimeric ST2L/IL-1RAcP receptor complex on a variety of immune cells or be neutralized by binding to sST2. During apoptosis IL-33 is cleaved by caspases-3/7 leading to its inactivation. Upon activation of ST2L MyD88 and IRAK-1/4 are recruited and this leads to activation of the transcription factor nuclear factor-κB (NF-κB) and the mitogen-activated protein kinase (MAPK) pathway, which is mediated by the activation of the MAPKs extracellular signal-regulated kinase (ERK), p38 and JUN N-terminal kinase (JNK) and ultimately to the production of Th2 cytokines and chemokines.
Paper: Role of IL-33 in inflammation and disease. Ashley M Miller. J Inflamm (Lond). 2011;8:22-22. PMC3175149, Figure 1
Pathway figure: IL-33 release and signaling via ST2L
